Imaging Approaches for the Study of Metabolism in Real Time Using Genetically Encoded Reporters
Imaging Approaches for the Study of Metabolism in Real Time Using Genetically Encoded Reporters. Panagiotis Chandris, et al. Front Cell Dev Biol. 2021;9:725114. PMC8804523, F1

Outline of the basic metabolic pathway of glucose. The molecule is imported inside the cells and depending on the metabolic status might be used either for the synthesis of nitrogen bases through the pentose phosphate pathway or converted to trioses and from there to pyruvate. The last metabolite may either feed mitochondria or be converted to lactate and secreted in the extracellular medium. High rate of pyruvate conversion to lactate despite the presence of oxygen is called the “Warburg effect.” For some of the metabolites depicted in the figure, existing fluorescent reporters are described in the main text. Those metabolites are embedded in a light green frame. (Figure prepared by modifying a Biorender.com template).
